Organism: Homo sapiens

Regulation collected from pathway and interaction resources:
1. ERBB3 (Receptor tyrosine-protein kinase erbB-3) acts on [this gene product] [HPRD, PhosphoPoint, SPIKE; PMID 16169070, 17145710]
2. MYC (Myc proto-oncogene protein) inhibits [this gene product] [SPIKE; PMID 17093053]
3. Signalling regulators without a cited paper, each activates [this gene product]: SYK [KEGG]
4. FOXP3 (Forkhead box protein P3) regulates transcription of [this gene product] [HTRIdb; PMID 20554955]
5. Binding partners, no direction known: CEP126 [HPRD, SPIKE; PMID 16169070, 17145710]; PIPOX [HPRD, SPIKE; PMID 16169070, 17145710]; PRSS23 [HPRD, SPIKE; PMID 16169070, 17145710]

Intercellular roles and location: intracellular

Target: ODF2L
Identifier: Q9ULJ1
Protein name: Protein BCAP